Biosynthetic pathway exploited for salidroside production in S
Identification and Microbial Production of the Raspberry Phenol Salidroside that Is Active against Huntington’s Disease. Nicolai Kallscheuer, et al. Plant Physiol. 2019 Mar;179(3):969-985. PMC6393794, F6

Biosynthetic pathway exploited for salidroside production in S. cerevisiae and C. glutamicum. The direct salidroside precursor tyrosol can be obtained from the aromatic amino acid l-Tyr by an Ehrlich pathway (shown in green), which is naturally present in S. cerevisiae and which was functionally introduced into C. glutamicum by expression of the heterologous genes aro10 and yqhD encoding 2-oxo acid decarboxylase and alcohol dehydrogenase, respectively. The conversion of l-Tyr to 4-hydroxyphenylpyruvate was catalyzed by endogenous transaminases in both organisms. C. glutamicum was also engineered toward an increased supply of UDP-Glc required for the glycosylation of tyrosol catalyzed by UDP-Glc-dependent glycosyltransferases (shown in blue). To this end, genes coding for phosphoglucomutase and GalU were expressed for increasing the conversion of the glycolysis intermediate Glc-6-P to UDP-Glc. Pgm, phosphoglucomutase; TA, transaminase; ODC, 2-oxo acid decarboxylase; ADH, alcohol dehydrogenase.
